Organism: Homo sapiens

Complexes listed under this subunit:
- [this subunit], SDHAF4 [PDB; PDB:8dye]
- [this subunit] x2, SDHAF2 x2 [PDB; PDB:6vax]
- [this subunit], SDHAF4, SDHAF2 [PDB; PDB:8dyd]
- HT_SC_Cluster335: SDHB, [this subunit] [Compleat]
- SDH: CHEBI:21137, CHEBI:49601, CHEBI:49883, SDHD, SDHB, [this subunit], SDHC [SIGNOR]
- Mitochondrial respiratory chain complex II: SDHD, SDHB, [this subunit], SDHC [Compleat, ComplexPortal, KEGG-MEDICUS, PDB, SIGNOR; PMID 30030361, 14755292, 11803021, 14672929, 37098072; PDB:8gs8]

Subunit: SDHA